A possible mechanism of the HCV NS5A protein involved in the  hepatocarcinogenesis via PKR-p38-ASPM pathway
Hepatitis C Virus NS5A Protein Down-regulates the Expression of Spindle  Gene Aspm through PKR-p38 Signaling  Pathway. Shun-Chi Wu, et al. J Biol Chem. 2008 Oct 24;283(43):29396-29404. PMC2662026, F6

A possible mechanism of the HCV NS5A protein involved in the hepatocarcinogenesis via PKR-p38-ASPM pathway.

Candidate Homo sapiens genes, from OCR of the figure and alias matching: EIF2AK2, CRK, MAPK14, MAPK1, AIMP2, GRAP2, AHSA1, POLDIP2, MAPK11, MAPK12, MAPK13, ASPM, SP1, PSG1, DAND5
